MIR433 (microRNA 433)
Signalling relations curated in SPIKE. Organism: Homo sapiens.

Downstream: MIR433 inhibits (-) HDAC6. flow cytometry [Simon 2010, PMID 20181727]
Downstream: MIR433 inhibits (-) FGF20 [Wang 2008, PMID 18252210]